# Ritolukast (USAN/INN)
KEGG drug D02849

Properties:
* Formula: C17H13F3N2O3S
* Exact mass: 382.0599
* Mol weight: 382.36

Efficacy:
* Antiasthmatic, Leukotriene receptor antagonist

Targets:
* CYSLTR1

Pathways of the targets:
* Neuroactive ligand-receptor interaction (hsa04080)

Class:
* Anti-allergic agent
* DG01541  Cysteinyl leukotriene receptor antagonist

Classification:
* Drug groups > Anti-allergic agent > DG01541  Cysteinyl leukotriene receptor antagonist
* Target-based classification of drugs > G Protein-coupled receptors > Rhodopsin family > Cysteinyl leukotriene > CYSLTR1

Cross-references:
* CAS: 111974-60-8
* PubChem: 17397006
* LigandBox: D02849
* NIKKAJI: J380.209D
